MNXR161621: Phospholipid: diacylglycerol acyltransferase (14:0/20:5(5Z,8Z,11Z,14Z,17Z)/22:6(4Z,7Z,10Z,13Z,16Z,19Z))

Reaction: 1,2-Diacyl-sn-glycerol(14:0/20:5(5Z,8Z,11Z,14Z,17Z)) (MNXM1091508) + Phosphatidylethanolamine(16:1(9Z)/22:6(4Z,7Z,10Z,13Z,16Z,19Z)) (MNXM1093864) = Triacylglycerol (14:0/20:5(5Z,8Z,11Z,14Z,17Z)/22:6(4Z,7Z,10Z,13Z,16Z,19Z)) (MNXM1094170) + a 1-acyl-sn-glycero-3-phosphoethanolamine (n-C16:1) (MNXM6601)
Not balanced or not checked.
Compounds:
- 1,2-Diacyl-sn-glycerol(14:0/20:5(5Z,8Z,11Z,14Z,17Z)) (MNXM1091508; biggM:12dgr140205n3)
- Phosphatidylethanolamine(16:1(9Z)/22:6(4Z,7Z,10Z,13Z,16Z,19Z)) (MNXM1093864; biggM:pe1619Z226n3)
- Triacylglycerol (14:0/20:5(5Z,8Z,11Z,14Z,17Z)/22:6(4Z,7Z,10Z,13Z,16Z,19Z)) (MNXM1094170; biggM:tag140205n3226n3)
- a 1-acyl-sn-glycero-3-phosphoethanolamine (n-C16:1) (MNXM6601; metacycM:CPD0-2151), C21H42NO7P, charge 0, SMILES CCCCCCCCC=CCCCCCC(=O)OC[C@@H](O)COP(=O)([O-])OCC[NH3+]

The same reaction in each source database:
- BiGG PLDAGAT_MYRS_EPA_DHA_PE_11_c (Phospholipid: diacylglycerol acyltransferase (14:0/20:5(5Z,8Z,11Z,14Z,17Z)/22:6(4Z,7Z,10Z,13Z,16Z,19Z))): 1-Acyl-sn-glycero-3-phosphoethanolamine (n-C16:1) + Triacylglycerol (14:0/20:5(5Z,8Z,11Z,14Z,17Z)/22:6(4Z,7Z,10Z,13Z,16Z,19Z)) = 1,2-Diacyl-sn-glycerol(14:0/20:5(5Z,8Z,11Z,14Z,17Z)) + Phosphatidylethanolamine(16:1(9Z)/22:6(4Z,7Z,10Z,13Z,16Z,19Z))
